# 4-Hydroxy-2',3,3',5',6'-pentachlorobiphenyl
KEGG compound C14379
Also called: 2',3,3',5',6'-Pentachloro-4-biphenylol

Properties
- Formula: C12H5Cl5O
- Exact mass: 339.8783
- Mol weight: 342.4325

Cross-references
- PubChem: 17395379
- NIKKAJI: J855.491I
